dme-miR-6-3p
Drosophila melanogaster, miRTarBase

Content: experimentally tested microRNA to target interactions; genes are those of the organism named

Repressed targets with strong evidence (3):
- hid (head involution defective): GFP reporter assay, In situ hybridization, Luciferase reporter assay, Northern blot; PMID 15989958
- rpr (reaper): GFP reporter assay, In situ hybridization, Luciferase reporter assay, Northern blot (site ACCCAAUUUUAGUUUACUCAUCAAAGCGAUUGUGAUAAUGGUUUUGUUUCUACAAAAA); PMID 15989958
- skl (sickle): GFP reporter assay (site uaaaagcgcaacuugugauu, UGGAUAAGCGCAAAUGUGAUA); GFP reporter assay, In situ hybridization, Luciferase reporter assay, Northern blot (site AACUUAAGCACCAACUAAGGCUCCUAAAAGCGCAACUUGUGAUUACUUUACGUUGG, AAAACUUUGGAUAAGCGCAAAUGUGAUAAAUAAUUUUGCUAAAAAAA); PMID 15723116, 15989958

Tested and not found to be a functional target (1):
- grim (grim): GFP reporter assay; PMID 15723116
